MNXR187041: reaction in the MetaNetX namespace

Reaction: Apo-Rhodopsin-Rh1 + an all-trans-3-hydroxyretinal-[retinoid-binding protein] = a retinoid-binding protein + a metarhodopsin Rh1 + H2O
Not balanced or not checked.
Compounds:
- Apo-Rhodopsin-Rh1 (MNXM726498; seedM:cpd22382), C6H13N2O2*2, charge 1, SMILES [*]N[C@@H](CCCC[NH3+])C(=O)O[*]
- an all-trans-3-hydroxyretinal-[retinoid-binding protein] (MNXM97447; metacycM:All-trans-3-hydroxyretinal-RBPs), C20H28O2*, charge 0, SMILES [*]~O=C/C=C(C)/C=C/C=C(C)/C=C/C1=C(C)CC(O)CC1(C)C
- a retinoid-binding protein (MNXM97200; metacycM:Retinoid-binding-proteins)
- a metarhodopsin Rh1 (MNXM97699; metacycM:Metarhodopsin-Rh1), C26H38N2O3*2, charge 0, SMILES [*]N[C@@H](CCCC/N=C/C=C(C)/C=C/C=C(C)/C=C/C1=C(C)CC(O)CC1(C)C)C(=O)O[*]
- H2O (WATER; mnx:WATER), H2O, charge 0, SMILES [H]O[H]

The same reaction in each source database:
- ModelSEED rxn46734: H2O + H+ + Metarhodopsin-Rh1 + Retinoid-binding-proteins = All-trans-3-hydroxyretinal-RBPs + Apo-Rhodopsin-Rh1
